An enzyme

## Reaction
  a 1-acyl-sn-glycerol 3-phosphate + H2O = a 1-acyl-sn-glycerol + phosphate

## Reactions in KEGG
  1-Acyl-sn-glycerol 3-phosphate + H2O <=> 1-Acylglycerol + Orthophosphate (R11527)

## Substrates
  1-acyl-sn-glycerol 3-phosphate; H2O

## Products
  1-acyl-sn-glycerol; phosphate

## Pathways
  Glycerolipid metabolism (map00561)
  Metabolic pathways (map01100)

Name of this enzyme: 2-lysophosphatidate phosphatase
EC 3.1.3.106
Class: Hydrolases > Acting on ester bonds > Phosphoric-monoester hydrolases
Systematic name: 1-acyl-sn-glycerol 3-phosphate phosphohydrolase
Also called: 1-acyl-sn-glycerol 3-phosphatase; CPC3 (gene name); PHM8 (gene name)

## Comment
  The enzyme has been studied from the plants Arachis hypogaea (peanut) and Arabidopsis thaliana (thale cress) and from the yeast Saccharomyces cerevisiae. The enzyme from yeast, but not from the plants, requires Mg2+.

## Orthologs
  2-lysophosphatidate phosphatase (PHM8, K23736): budding yeast PHM8
  2-lysophosphatidate phosphatase (NPC3, K23737): Arabidopsis NPC3

## History
  EC 3.1.3.106 created 2019

## References
  Shekar S et al. Isolation of lysophosphatidic acid phosphatase from developing peanut cotyledons. Plant Physiol 128:988-96 (2002) PMID:11891254
  Reddy VS et al. The Saccharomyces cerevisiae PHM8 gene encodes a soluble magnesium-dependent lysophosphatidic acid phosphatase. J Biol Chem 283:8846-54 (2008) PMID:18234677
  Reddy VS et al. Functional characterization of lysophosphatidic acid phosphatase from Arabidopsis thaliana. Biochim Biophys Acta 1801:455-61 (2010) PMID:20045079
